Organism: Sinorhizobium medicae (strain WSM419) (Ensifer medicae)

Sub-pathway: menaquinol from 1,4-dihydroxy-2-naphthoate
Step 2 of 2: Ubiquinone/menaquinone biosynthesis C-methyltransferase UbiE, gene ubiE (Smed_3572), UniProt A6UFF7, EC 2.1.1.163, 2.1.1.201
  a 2-demethylmenaquinol + S-adenosyl-L-methionine = a menaquinol + S-adenosyl-L-homocysteine + H(+) [RHEA:42640]
  a 2-methoxy-6-(all-trans-polyprenyl)benzene-1,4-diol + S-adenosyl-L-methionine = a 5-methoxy-2-methyl-3-(all-trans-polyprenyl)benzene-1,4-diol + S-adenosyl-L-homocysteine + H(+) [RHEA:28286]
  Evidence for the pathway: by sequence model

Pathway: menaquinone biosynthesis (quinol/quinone metabolism) in Sinorhizobium medicae (strain WSM419) (Ensifer medicae).
